Molecular mechanism for neurogenesis activated by 5-HT4 receptors by MOS
Activation of 5-HT4 receptors facilitates neurogenesis of injured enteric neurons at an anastomosis in the lower gut. Miyako Takaki, et al. J Smooth Muscle Res. 2015;51:82-94. PMC5137308, F7

Molecular mechanism for neurogenesis activated by 5-HT4 receptors by MOS. Main intracellular pathways activated by proto-oncogene tyrosine-protein kinase receptor Ret (RET) are shown. MOS activates a 5-HT4 receptor (SR4), G protein coupled receptor (GPCR). This GPCR possibly does transactivation of RET. RET activation results in phosphorylation of several residues, including Y1015 and Y1062. Growth factor receptor-bound protein 2 (GRB2) and phospholipase C gamma (PLCγ) are required for proliferation and/or differentiation of enteric nervous system (ENS) precursors. RAC, RHO and CDC42 regulate enteric neural crest-derived cells (ENCDCs) migration and proliferation. Kinesin-like protein KIF26A (KIF26A), Sprouty2 (SPRY2) and phosphatase and tensin homolog (PTEN) are negative regulators of RET signalling: KIF26A binds to GRB2 and prevents RAS-ERK and phosphoinositide 3-kinase (PI3 K) signalling, whereas SPRY2 binds to RAS and RAF and blocks activation of the RAS-ERK pathway. PTEN regulates proliferation via PI3 K and Akt. Retinoic acid (RA) reduces PTEN levels in migrating ENCDCs and hence blocks the inhibitory effect of PTEN on RET signalling. Two circled pathways supposed to be more important than others. This figure was reproduced and modified from ref. () and ref. () with permission. GAB1: GRB2-associated binding protein 1; GDNF: glial cell line-derived neurotrophic factor; GFRα1: GDNF family receptor α1; GRB2: growth factor receptor-bound protein 2; JNK: c-Jun-NH2-terminal kinase; PKC: protein kinase C; S: serine; Y: tyrosine.

Candidate Mus musculus genes, from OCR of the figure and alias matching: Gdnf, Mos, Gfra1, Ret, ras, Grb2, Gab1, Spry2, Kif26a, Pten, Rho, Cdc42
